Pathway: fatty acid beta-oxidation
Organism: Shewanella sp. (strain W3-18-1)

Class: Lipid metabolism

Member: 3-ketoacyl-CoA thiolase, gene fadA (Sputw3181_0012), UniProt A1RDW3, EC 2.3.1.16
  an acyl-CoA + acetyl-CoA = a 3-oxoacyl-CoA + CoA [RHEA:21564]
  Location: Cytoplasm
  Evidence for the pathway: by sequence model
Member: Fatty acid oxidation complex subunit alpha, gene fadB (Sputw3181_0013), UniProt A1RDW6, EC 4.2.1.17, 5.1.2.3, 5.3.3.8, 1.1.1.35
  a (3S)-3-hydroxyacyl-CoA + NAD(+) = a 3-oxoacyl-CoA + NADH + H(+) [RHEA:22432]
  a (3S)-3-hydroxyacyl-CoA = a (2E)-enoyl-CoA + H2O [RHEA:16105]
  a 4-saturated-(3S)-3-hydroxyacyl-CoA = a (3E)-enoyl-CoA + H2O [RHEA:20724]
  (3S)-3-hydroxybutanoyl-CoA = (3R)-3-hydroxybutanoyl-CoA [RHEA:21760]
  a (3Z)-enoyl-CoA = a 4-saturated (2E)-enoyl-CoA [RHEA:45900]
  a (3E)-enoyl-CoA = a 4-saturated (2E)-enoyl-CoA [RHEA:45228]
  Function: Involved in the aerobic and anaerobic degradation of long-chain fatty acids via beta-oxidation cycle. Catalyzes the formation of 3-oxoacyl-CoA from enoyl-CoA via L-3-hydroxyacyl-CoA. It can also use D-3-hydroxyacyl-CoA and cis-3-enoyl-CoA as substrate.
  Evidence for the pathway: by sequence model
Member: 3-ketoacyl-CoA thiolase, gene fadI (Sputw3181_1548), UniProt A1RI91, EC 2.3.1.16
  an acyl-CoA + acetyl-CoA = a 3-oxoacyl-CoA + CoA [RHEA:21564]
  Location: Cytoplasm
  Function: Catalyzes the final step of fatty acid oxidation in which acetyl-CoA is released and the CoA ester of a fatty acid two carbons shorter is formed.
  Evidence for the pathway: by sequence model
Member: Fatty acid oxidation complex subunit alpha, gene fadJ (Sputw3181_1549), UniProt A1RI92, EC 4.2.1.17, 5.1.2.3, 1.1.1.35
  a (3S)-3-hydroxyacyl-CoA = a (2E)-enoyl-CoA + H2O [RHEA:16105]
  a 4-saturated-(3S)-3-hydroxyacyl-CoA = a (3E)-enoyl-CoA + H2O [RHEA:20724]
  a (3S)-3-hydroxyacyl-CoA + NAD(+) = a 3-oxoacyl-CoA + NADH + H(+) [RHEA:22432]
  (3S)-3-hydroxybutanoyl-CoA = (3R)-3-hydroxybutanoyl-CoA [RHEA:21760]
  Location: Cytoplasm
  Function: Catalyzes the formation of a hydroxyacyl-CoA by addition of water on enoyl-CoA. Also exhibits 3-hydroxyacyl-CoA epimerase and 3-hydroxyacyl-CoA dehydrogenase activities.
  Evidence for the pathway: by sequence model
